Pathway: polypeptide chain elongation
Organism: Chloroflexus aggregans (strain MD-66 / DSM 9485)

Class: Protein biosynthesis

Member: Elongation factor P, gene efp (Cagg_1054), UniProt B8G711
  Location: Cytoplasm
  Function: Involved in peptide bond synthesis. Stimulates efficient translation and peptide-bond synthesis on native or reconstituted 70S ribosomes in vitro. Probably functions indirectly by altering the affinity of the ribosome for aminoacyl-tRNA, thus increasing their reactivity as acceptors for peptidyl transferase.
  Evidence for the pathway: by sequence model
